RHEA:73639: ITP(in) + CTP(out) = ITP(out) + CTP(in)

Participants:
- ITP [ITP(4−)] (inside): CHEBI:61402; formula C10H11N4O14P3, charge -4; SMILES O=c1[nH]cnc2c1ncn2[C@@H]1O[C@H](COP(=O)([O-])OP(=O)([O-])OP(=O)([O-])[O-])[C@@H](O)[C@H]1O
- CTP [CTP(4−)] (outside): CHEBI:37563; formula C9H12N3O14P3, charge -4; SMILES Nc1ccn([C@@H]2O[C@H](COP(=O)([O-])OP(=O)([O-])OP(=O)([O-])[O-])[C@@H](O)[C@H]2O)c(=O)n1
- ITP [ITP(4−)] (outside): CHEBI:61402; formula C10H11N4O14P3, charge -4; SMILES O=c1[nH]cnc2c1ncn2[C@@H]1O[C@H](COP(=O)([O-])OP(=O)([O-])OP(=O)([O-])[O-])[C@@H](O)[C@H]1O
- CTP [CTP(4−)] (inside): CHEBI:37563; formula C9H12N3O14P3, charge -4; SMILES Nc1ccn([C@@H]2O[C@H](COP(=O)([O-])OP(=O)([O-])OP(=O)([O-])[O-])[C@@H](O)[C@H]2O)c(=O)n1
Reaction SMILES (left to right): O=C1NC=NC2=C1N=CN2[C@@H]1O[C@H](COP(=O)([O-])OP(=O)([O-])OP(=O)([O-])[O-])[C@@H](O)[C@H]1O.NC1=NC(=O)N([C@@H]2O[C@H](COP(=O)([O-])OP(=O)([O-])OP(=O)([O-])[O-])[C@@H](O)[C@H]2O)C=C1>>O=C1NC=NC2=C1N=CN2[C@@H]1O[C@H](COP(=O)([O-])OP(=O)([O-])OP(=O)([O-])[O-])[C@@H](O)[C@H]1O.NC1=NC(=O)N([C@@H]2O[C@H](COP(=O)([O-])OP(=O)([O-])OP(=O)([O-])[O-])[C@@H](O)[C@H]2O)C=C1
Status: approved, transport across a membrane, chemically balanced.

Enzymes curated in Swiss-Prot (2 proteins, 2 organisms):
- Homo sapiens (Human): SLC25A36, Solute carrier family 25 member 36 (Q96CQ1; experimental; PMID:25320081)
- Mus musculus (Mouse): Slc25a36, Solute carrier family 25 member 36 (Q922G0; by similarity)

Literature: PMID:25320081
